EC 2.6.99.2: pyridoxine 5'-phosphate synthase

Other names: PNP synthase; pyridoxine 5-phosphate phospho lyase
Class: Transferases (EC 2.-.-.-) > Transferring nitrogenous groups (EC 2.6.-.-) > Transferring other nitrogenous groups (EC 2.6.99.-)
Reaction catalysed:
- 3-amino-2-oxopropyl phosphate + 1-deoxy-D-xylulose 5-phosphate = pyridoxine 5'-phosphate + phosphate + 2 H2O + H(+)
Rhea reactions: 3-amino-2-oxopropyl phosphate + 1-deoxy-D-xylulose 5-phosphate = pyridoxine 5'-phosphate + phosphate + 2 H2O + H(+) (RHEA:15265)
Comments:
- In Escherichia coli, the cofactor pyridoxal 5'-phosphate is synthesized de novo by a pathway that involves EC 1.2.1.72, EC 1.1.1.290, EC 2.6.1.52, EC 1.1.1.262, EC 2.6.99.2 and EC 1.4.3.5.
- 1-Deoxy-D-xylulose cannot replace 1-deoxy-D-xylulose 5-phosphate as a substrate.
Pathways recorded on its proteins:
- Cofactor biosynthesis; pyridoxine 5'-phosphate biosynthesis; pyridoxine 5'-phosphate from D-erythrose 4-phosphate (259)

Swiss-Prot proteins (259 in 259 organisms):
- Acaryochloris marina (strain MBIC 11017): pdxJ (B0C977)
- Acidithiobacillus ferrooxidans (strain ATCC 23270 / DSM 14882 / CIP 104768 / NCIMB 8455) (Ferrobacillus ferrooxidans (strain ATCC 23270)): pdxJ (B7J9K4)
- Acidithiobacillus ferrooxidans (strain ATCC 53993 / BNL-5-31) (Leptospirillum ferrooxidans (ATCC 53993)): pdxJ (B5EQL6)
- Acinetobacter baylyi (strain ATCC 33305 / BD413 / ADP1): pdxJ (Q3V7G6)
- Agrobacterium fabrum (strain C58 / ATCC 33970) (Agrobacterium tumefaciens (strain C58)): pdxJ (Q8UDU5)
- Akkermansia muciniphila (strain ATCC BAA-835 / DSM 22959 / JCM 33894 / BCRC 81048 / CCUG 64013 / CIP 107961 / Muc): pdxJ (B2URE7)
- Albidiferax ferrireducens (strain ATCC BAA-621 / DSM 15236 / T118) (Rhodoferax ferrireducens): pdxJ (Q21XM2)
- Alcanivorax borkumensis (strain ATCC 700651 / DSM 11573 / NCIMB 13689 / SK2): pdxJ (Q0VP22)
- Aliarcobacter butzleri (strain RM4018) (Arcobacter butzleri): pdxJ (A8ESJ1)
- Aliivibrio fischeri (strain ATCC 700601 / ES114) (Vibrio fischeri): pdxJ (Q5E317)
- Anaplasma marginale (strain St. Maries): pdxJ (Q3V7J9)
- Anaplasma phagocytophilum (strain HZ): pdxJ (Q2GJT4)
- Aquifex aeolicus (strain VF5): pdxJ (O67417)
- Aquifex pyrophilus: pdxJ (P46212)
- Aromatoleum aromaticum (strain DSM 19018 / LMG 30748 / EbN1) (Azoarcus sp. (strain EbN1)): pdxJ (Q5P083)
- Azoarcus olearius: pdxJ (A1K607)
- Azotobacter vinelandii (strain DJ / ATCC BAA-1303): pdxJ (C1DQS7)
- Bacteroides fragilis (strain ATCC 25285 / DSM 2151 / CCUG 4856 / JCM 11019 / LMG 10263 / NCTC 9343 / Onslow / VPI 2553 / EN-2): pdxJ (Q5L912)
- Bacteroides fragilis (strain YCH46): pdxJ (Q3V814)
- Bacteroides thetaiotaomicron (strain ATCC 29148 / DSM 2079 / JCM 5827 / CCUG 10774 / NCTC 10582 / VPI-5482 / E50): pdxJ (Q8A0V3)
- Bdellovibrio bacteriovorus (strain ATCC 15356 / DSM 50701 / NCIMB 9529 / HD100): pdxJ (Q3V7R4)
- Blochmanniella floridana: pdxJ (Q7VRR1)
- Blochmanniella pennsylvanica (strain BPEN): pdxJ (Q492D2)
- Bordetella avium (strain 197N): pdxJ (Q2KXM4)
- Bordetella bronchiseptica (strain ATCC BAA-588 / NCTC 13252 / RB50) (Alcaligenes bronchisepticus): pdxJ (Q7WH63)
- Bordetella parapertussis (strain 12822 / ATCC BAA-587 / NCTC 13253): pdxJ (Q7W9J7)
- Bordetella pertussis (strain Tohama I / ATCC BAA-589 / NCTC 13251): pdxJ (Q7VWW0)
- Bordetella petrii (strain ATCC BAA-461 / DSM 12804 / CCUG 43448 / CIP 107267 / Se-1111R): pdxJ (A9IUY4)
- Bradyrhizobium diazoefficiens (strain JCM 10833 / BCRC 13528 / IAM 13628 / NBRC 14792 / USDA 110): pdxJ (O69158)
- Bradyrhizobium sp. (strain ORS 278): pdxJ (A4YWD1)
- Brucella abortus (strain 2308): pdxJ (Q2YQM7)
- Brucella abortus (strain S19): pdxJ (B2S6L0)
- Brucella abortus biovar 1 (strain 9-941): pdxJ (Q57CC2)
- Brucella anthropi (strain ATCC 49188 / DSM 6882 / CCUG 24695 / JCM 21032 / LMG 3331 / NBRC 15819 / NCTC 12168 / Alc 37) (Ochrobactrum anthropi): pdxJ (A6WZX2)
- Brucella canis (strain ATCC 23365 / NCTC 10854 / RM-666): pdxJ (A9M642)
- Brucella melitensis biotype 1 (strain ATCC 23456 / CCUG 17765 / NCTC 10094 / 16M): pdxJ (Q8YI24)
- Brucella melitensis biotype 2 (strain ATCC 23457): pdxJ (C0RE25)
- Brucella ovis (strain ATCC 25840 / 63/290 / NCTC 10512): pdxJ (A5VRD3)
- Brucella suis (strain ATCC 23445 / NCTC 10510): pdxJ (B0CHH2)
- Brucella suis biovar 1 (strain 1330): pdxJ (Q8FZT6)
- Burkholderia lata (strain ATCC 17760 / DSM 23089 / LMG 22485 / NCIMB 9086 / R18194 / 383): pdxJ (Q39I70)
- Burkholderia mallei (strain ATCC 23344): pdxJ (Q3V7M2)
- Burkholderia pseudomallei (strain 1710b): pdxJ (Q3JQ80)
- Burkholderia pseudomallei (strain K96243): pdxJ (Q3V7S9)
- Campylobacter fetus subsp. fetus (strain 82-40): pdxJ (A0RNS2)
- Campylobacter hominis (strain ATCC BAA-381 / DSM 21671 / CCUG 45161 / LMG 19568 / NCTC 13146 / CH001A): pdxJ (A7I3Y5)
- Campylobacter jejuni (strain RM1221): pdxJ (Q5HTM5)
- Campylobacter jejuni subsp. doylei (strain ATCC BAA-1458 / RM4099 / 269.97): pdxJ (A7H2E1)
- Campylobacter jejuni subsp. jejuni serotype O:2 (strain ATCC 700819 / NCTC 11168): pdxJ (Q9PN59)
- Campylobacter jejuni subsp. jejuni serotype O:23/36 (strain 81-176): pdxJ (A1W0M1)
- Campylobacter jejuni subsp. jejuni serotype O:6 (strain 81116 / NCTC 11828): pdxJ (A8FMU3)
- Campylobacter lari (strain RM2100 / D67 / ATCC BAA-1060): pdxJ (B9KCG6)
- Caulobacter sp. (strain K31): pdxJ (B0T3H6)
- Caulobacter vibrioides (strain ATCC 19089 / CIP 103742 / CB 15) (Caulobacter crescentus): pdxJ (Q9A808)
- Caulobacter vibrioides (strain NA1000 / CB15N) (Caulobacter crescentus): pdxJ (B8H623)
- Cereibacter sphaeroides (strain ATCC 17023 / DSM 158 / JCM 6121 / CCUG 31486 / LMG 2827 / NBRC 12203 / NCIMB 8253 / ATH 2.4.1.) (Rhodobacter sphaeroides): pdxJ (Q3J5W4)
- Cereibacter sphaeroides (strain ATCC 17029 / ATH 2.4.9) (Rhodobacter sphaeroides): pdxJ (A3PGF5)
- Chelativorans sp. (strain BNC1): pdxJ (Q11I86)
- Chlorobaculum parvum (strain DSM 263 / NCIMB 8327) (Chlorobium vibrioforme subsp. thiosulfatophilum): pdxJ (B3QQ93)
- Chlorobaculum tepidum (strain ATCC 49652 / DSM 12025 / NBRC 103806 / TLS) (Chlorobium tepidum): pdxJ (Q8KFJ5)
- Chlorobium chlorochromatii (strain CaD3): pdxJ (Q3ATB8)
- Chlorobium luteolum (strain DSM 273 / BCRC 81028 / 2530) (Pelodictyon luteolum): pdxJ (Q3B5P7)
- Chlorobium phaeobacteroides (strain BS1): pdxJ (B3ELU3)
- Chlorobium phaeobacteroides (strain DSM 266 / SMG 266 / 2430): pdxJ (A1BE95)
- Chlorobium phaeovibrioides (strain DSM 265 / 1930) (Prosthecochloris vibrioformis (strain DSM 265)): pdxJ (A4SDF7)
- Chloroherpeton thalassium (strain ATCC 35110 / GB-78): pdxJ (B3QTV1)
- Christiangramia forsetii (strain DSM 17595 / CGMCC 1.15422 / KT0803) (Gramella forsetii): pdxJ (A0LXW0)
- Chromobacterium violaceum (strain ATCC 12472 / DSM 30191 / JCM 1249 / CCUG 213 / NBRC 12614 / NCIMB 9131 / NCTC 9757 / MK): pdxJ (Q7NWC0)
- Citrifermentans bemidjiense (strain ATCC BAA-1014 / DSM 16622 / JCM 12645 / Bem) (Geobacter bemidjiensis): pdxJ (B5EHA6)
- Colwellia psychrerythraea (strain 34H / ATCC BAA-681) (Vibrio psychroerythus): pdxJ (Q47WP8)
- Coxiella burnetii (strain Dugway 5J108-111): pdxJ (A9KFA7)
- Coxiella burnetii (strain RSA 331 / Henzerling II): pdxJ (A9N936)
- Coxiella burnetii (strain RSA 493 / Nine Mile phase I): pdxJ (Q83BL1)
- Crocosphaera subtropica (strain ATCC 51142 / BH68) (Cyanothece sp. (strain ATCC 51142)): pdxJ (B1WY64)
- Cupriavidus metallidurans (strain ATCC 43123 / DSM 2839 / NBRC 102507 / CH34) (Ralstonia metallidurans): pdxJ (Q1LKN4)
- Cupriavidus necator (strain ATCC 17699 / DSM 428 / KCTC 22496 / NCIMB 10442 / H16 / Stanier 337) (Ralstonia eutropha): pdxJ (Q0K8N6)
- Cupriavidus pinatubonensis (strain JMP 134 / LMG 1197) (Cupriavidus necator (strain JMP 134)): pdxJ (Q46Z21)
- Cupriavidus taiwanensis (strain DSM 17343 / BCRC 17206 / CCUG 44338 / CIP 107171 / LMG 19424 / R1) (Ralstonia taiwanensis (strain LMG 19424)): pdxJ (B3R1Z6)
- Cyanothece sp. (strain PCC 7425 / ATCC 29141): pdxJ (B8HKL1)
- Cytophaga hutchinsonii (strain ATCC 33406 / DSM 1761 / CIP 103989 / NBRC 15051 / NCIMB 9469 / D465): pdxJ (Q11PM4)
- Dechloromonas aromatica (strain RCB): pdxJ (Q47EF4)
- Desulfatibacillum aliphaticivorans: pdxJ (B8FJ89)
- Desulforapulum autotrophicum (strain ATCC 43914 / DSM 3382 / VKM B-1955 / HRM2) (Desulfobacterium autotrophicum): pdxJ (C0Q9S7)
- Desulfosudis oleivorans (strain DSM 6200 / JCM 39069 / Hxd3) (Desulfococcus oleovorans): pdxJ (A8ZVC5)
- Ectopseudomonas mendocina (strain ymp) (Pseudomonas mendocina): pdxJ (A4XSC7)
- Ehrlichia canis (strain Jake): pdxJ (Q3YSI5)
- Ehrlichia chaffeensis (strain ATCC CRL-10679 / Arkansas): pdxJ (Q2GG30)
- Ehrlichia ruminantium (strain Gardel): pdxJ (Q5FHH4)
- Ehrlichia ruminantium (strain Welgevonden): pdxJ (Q5HBN7)
- Elusimicrobium minutum (strain Pei191): pdxJ (B2KEC4)
- Escherichia coli (strain K12): pdxJ (P0A794)
- Escherichia coli O157:H7: pdxJ (P0A795)
- Escherichia coli O6:H1 (strain CFT073 / ATCC 700928 / UPEC): pdxJ (Q8FF18)
- Flavobacterium johnsoniae (strain ATCC 17061 / DSM 2064 / JCM 8514 / BCRC 14874 / CCUG 350202 / NBRC 14942 / NCIMB 11054 / UW101) (Cytophaga johnsonae): pdxJ (A5FJ95)
- Geobacter metallireducens (strain ATCC 53774 / DSM 7210 / GS-15): pdxJ (Q39UG0)
- Geobacter sp. (strain M21): pdxJ (C6E5P6)
- Geobacter sulfurreducens (strain ATCC 51573 / DSM 12127 / PCA): pdxJ (Q3V8C9)
- Geotalea daltonii (strain DSM 22248 / JCM 15807 / FRC-32) (Geobacter daltonii): pdxJ (B9M5K2)
- Geotalea uraniireducens (strain Rf4) (Geobacter uraniireducens): pdxJ (A5G535)
- Gillisella ampelina (strain ATCC BAA-846 / DSM 112012 / S4) (Agrobacterium vitis): pdxJ (B9JXN7)
- Gloeobacter violaceus (strain ATCC 29082 / PCC 7421): pdxJ (Q7NPF2)
- Gloeothece citriformis (strain PCC 7424) (Cyanothece sp. (strain PCC 7424)): pdxJ (B7K7E4)
- Gluconobacter oxydans (strain 621H) (Gluconobacter suboxydans): pdxJ (Q5FNS2)
- Helicobacter acinonychis (strain Sheeba): pdxJ (Q17ZN1)
- Helicobacter hepaticus (strain ATCC 51449 / 3B1): pdxJ (Q7VHV1)
- Helicobacter pylori (strain ATCC 700392 / 26695) (Campylobacter pylori): pdxJ (O26102)
- Helicobacter pylori (strain DSM 105292 / G27): pdxJ (B5Z9L2)
- Helicobacter pylori (strain HPAG1): pdxJ (Q1CR25)
- Helicobacter pylori (strain J99 / ATCC 700824) (Campylobacter pylori J99): pdxJ (Q9ZJ29)
- Helicobacter pylori (strain P12): pdxJ (B6JP91)
- Helicobacter pylori (strain Shi470): pdxJ (B2UVZ8)
- Hydrogenobaculum sp. (strain Y04AAS1): pdxJ (B4U872)
- Hydrogenovibrio crunogenus (strain DSM 25203 / XCL-2) (Thiomicrospira crunogena): pdxJ (Q31HP0)
- Idiomarina loihiensis (strain ATCC BAA-735 / DSM 15497 / L2-TR): pdxJ (Q5R109)
- Jannaschia sp. (strain CCS1): pdxJ (Q28V29)
- Laribacter hongkongensis (strain HLHK9): pdxJ (C1D7L7)
- Legionella pneumophila (strain Corby): pdxJ (A5IFW5)
- Legionella pneumophila (strain Lens): pdxJ (Q3V7F6)
- Legionella pneumophila (strain Paris): pdxJ (Q3V7G1)
- Legionella pneumophila subsp. pneumophila (strain Philadelphia 1 / ATCC 33152 / DSM 7513): pdxJ (Q3V870)
- Leptospira biflexa serovar Patoc (strain Patoc 1 / ATCC 23582 / Paris): pdxJ (B0SJ25)
- Leptospira biflexa serovar Patoc (strain Patoc 1 / Ames): pdxJ (B0SBH6)
- Magnetococcus marinus (strain ATCC BAA-1437 / JCM 17883 / MC-1): pdxJ (A0L8S5)
- Maridesulfovibrio salexigens (strain ATCC 14822 / DSM 2638 / NCIMB 8403 / VKM B-1763) (Desulfovibrio salexigens): pdxJ (C6BV77)
- Mesorhizobium japonicum (strain LMG 29417 / CECT 9101 / MAFF 303099) (Mesorhizobium loti (strain MAFF 303099)): pdxJ (Q98KL6)
- Methylococcus capsulatus (strain ATCC 33009 / NCIMB 11132 / Bath): pdxJ (Q3V8A2)
- Microcystis aeruginosa (strain NIES-843 / IAM M-2473): pdxJ (B3DF93)
- Nautilia profundicola (strain ATCC BAA-1463 / DSM 18972 / AmH): pdxJ (B9LAE4)
- Neisseria gonorrhoeae (strain ATCC 700825 / FA 1090): pdxJ (Q5F6P1)
- Neisseria meningitidis serogroup A / serotype 4A (strain DSM 15465 / Z2491): pdxJ (Q9RQV9)
- Neisseria meningitidis serogroup B (strain ATCC BAA-335 / MC58): pdxJ (Q9K0V9)
- Neisseria meningitidis serogroup C: pdxJ (Q9RML6)
- Neisseria meningitidis serogroup C (strain 053442): pdxJ (A9M276)
- Neisseria meningitidis serogroup C / serotype 2a (strain ATCC 700532 / DSM 15464 / FAM18): pdxJ (A1KVH8)
- Nitratidesulfovibrio vulgaris (strain ATCC 29579 / DSM 644 / CCUG 34227 / NCIMB 8303 / VKM B-1760 / Hildenborough) (Desulfovibrio vulgaris): pdxJ (Q3V891)
- Nitratidesulfovibrio vulgaris (strain DP4) (Desulfovibrio vulgaris): pdxJ (A1VCV9)
- Nitratidesulfovibrio vulgaris (strain DSM 19637 / Miyazaki F) (Desulfovibrio vulgaris): pdxJ (B8DPF1)
- Nitratiruptor sp. (strain SB155-2): pdxJ (A6Q3Y6)
- Nitrobacter winogradskyi (strain ATCC 25391 / DSM 10237 / CIP 104748 / NCIMB 11846 / Nb-255): pdxJ (Q3SRB0)
- Nitrosococcus oceani (strain ATCC 19707 / BCRC 17464 / JCM 30415 / NCIMB 11848 / C-107): pdxJ (Q3JCY8)
- Nitrosomonas europaea (strain ATCC 19718 / CIP 103999 / KCTC 2705 / NBRC 14298): pdxJ (Q82SJ7)
- Nitrosomonas eutropha (strain DSM 101675 / C91 / Nm57): pdxJ (Q0AF72)
- Nitrosospira multiformis (strain ATCC 25196 / NCIMB 11849 / C 71): pdxJ (Q2Y865)
- Nostoc punctiforme (strain ATCC 29133 / PCC 73102): pdxJ (B2J448)
- Nostoc sp. (strain PCC 7120 / SAG 25.82 / UTEX 2576): pdxJ (Q8Z080)
- Oleidesulfovibrio alaskensis (strain ATCC BAA-1058 / DSM 17464 / G20) (Desulfovibrio alaskensis): pdxJ (Q30ZQ6)
- Opitutus terrae (strain DSM 11246 / JCM 15787 / PB90-1): pdxJ (B1ZNA6)
- Parabacteroides distasonis (strain ATCC 8503 / DSM 20701 / CIP 104284 / JCM 5825 / NCTC 11152): pdxJ (A6LC86)
- Parasynechococcus marenigrum (strain WH8102): pdxJ (Q7U7S1)
- Pectobacterium atrosepticum (strain SCRI 1043 / ATCC BAA-672) (Erwinia carotovora subsp. atroseptica): pdxJ (Q3V7N3)
- Pelagibacter ubique (strain HTCC1062): pdxJ (Q4FLS6)
- Pelobacter propionicus (strain DSM 2379 / NBRC 103807 / OttBd1): pdxJ (A1AR94)
- Pelodictyon phaeoclathratiforme (strain DSM 5477 / BU-1): pdxJ (B4SDS5)
- Persephonella marina (strain DSM 14350 / EX-H1): pdxJ (C0QU74)
- Phocaeicola vulgatus (strain ATCC 8482 / DSM 1447 / JCM 5826 / CCUG 4940 / NBRC 14291 / NCTC 11154) (Bacteroides vulgatus): pdxJ (A6KXM3)
- Photobacterium profundum (strain SS9): pdxJ (Q3V7I6)
- Photorhabdus laumondii subsp. laumondii (strain DSM 15139 / CIP 105565 / TT01) (Photorhabdus luminescens subsp. laumondii): pdxJ (Q7N1X8)
- Porphyromonas gingivalis (strain ATCC 33277 / DSM 20709 / CIP 103683 / JCM 12257 / NCTC 11834 / 2561): pdxJ (B2RIJ5)
- Porphyromonas gingivalis (strain ATCC BAA-308 / W83): pdxJ (Q51843)
- Prochlorococcus marinus (strain AS9601): pdxJ (A2BRT6)
- Prochlorococcus marinus (strain MIT 9211): pdxJ (A9BAZ9)
- Prochlorococcus marinus (strain MIT 9215): pdxJ (A8G5H7)
- Prochlorococcus marinus (strain MIT 9303): pdxJ (A2C897)
- Prochlorococcus marinus (strain MIT 9312): pdxJ (Q31AB8)
- Prochlorococcus marinus (strain MIT 9313): pdxJ (Q7V6Q5)
- Prochlorococcus marinus (strain MIT 9515): pdxJ (A2BX94)
- Prochlorococcus marinus (strain NATL1A): pdxJ (A2C3H1)
- Prochlorococcus marinus (strain NATL2A): pdxJ (Q46K45)
- Prochlorococcus marinus (strain SARG / CCMP1375 / SS120): pdxJ (Q7VBK3)
- Prochlorococcus marinus subsp. pastoris (strain CCMP1986 / NIES-2087 / MED4): pdxJ (Q7V0Y7)
- Prosthecochloris aestuarii (strain DSM 271 / SK 413): pdxJ (B4S3G9)
- Pseudoalteromonas translucida (strain TAC 125): pdxJ (Q3IDK9)
- Pseudomonas aeruginosa (strain ATCC 15692 / DSM 22644 / CIP 104116 / JCM 14847 / LMG 12228 / 1C / PRS 101 / PAO1): pdxJ (Q9I5G5)
- Pseudomonas aeruginosa (strain LESB58): pdxJ (B7UYW9)
- Pseudomonas aeruginosa (strain UCBPP-PA14): pdxJ (Q02HS5)
- Pseudomonas entomophila (strain DSM 28517 / CCUG 61470 / CECT 7985 / L48): pdxJ (Q1I5W1)
- Pseudomonas fluorescens (strain ATCC BAA-477 / NRRL B-23932 / Pf-5): pdxJ (Q4KHS8)
- Pseudomonas fluorescens (strain Pf0-1): pdxJ (Q3KHL6)
- Pseudomonas fluorescens (strain SBW25): pdxJ (C3K6Z0)
- Pseudomonas paraeruginosa (strain DSM 24068 / PA7) (Pseudomonas aeruginosa (strain PA7)): pdxJ (A6VAK3)
- Pseudomonas putida (strain ATCC 47054 / DSM 6125 / CFBP 8728 / NCIMB 11950 / KT2440): pdxJ (Q88MY2)
- Pseudomonas putida (strain ATCC 700007 / DSM 6899 / JCM 31910 / BCRC 17059 / LMG 24140 / F1): pdxJ (A5W8E9)
- Pseudomonas putida (strain GB-1): pdxJ (B0KV24)
- Pseudomonas putida (strain W619): pdxJ (B1J4E3)
- Pseudomonas savastanoi pv. phaseolicola (strain 1448A / Race 6) (Pseudomonas syringae pv. phaseolicola (strain 1448A / Race 6)): pdxJ (Q48EV6)
- Pseudomonas syringae pv. syringae (strain B728a): pdxJ (Q4ZPE4)
- Pseudomonas syringae pv. tomato (strain ATCC BAA-871 / DC3000): pdxJ (Q87XG4)
- Psychrobacter arcticus (strain DSM 17307 / VKM B-2377 / 273-4): pdxJ (Q4FUV3)
- Psychrobacter cryohalolentis (strain ATCC BAA-1226 / DSM 17306 / VKM B-2378 / K5): pdxJ (Q1QDV0)
- Ralstonia nicotianae (strain ATCC BAA-1114 / GMI1000) (Ralstonia solanacearum): pdxJ (Q8Y0H8)
- Ralstonia pickettii (strain 12J): pdxJ (B2U984)
- Rhizobium meliloti (strain 1021) (Ensifer meliloti) (Sinorhizobium meliloti): pdxJ (Q92NT6)
- Rhodopirellula baltica (strain DSM 10527 / NCIMB 13988 / SH1): pdxJ (Q7UYK5)
- Rhodopseudomonas palustris (strain ATCC BAA-98 / CGA009): pdxJ (Q3V7S0)
- Rhodopseudomonas palustris (strain BisB18): pdxJ (Q214J9)
- Rhodopseudomonas palustris (strain BisB5): pdxJ (Q136W2)
- Rhodopseudomonas palustris (strain HaA2): pdxJ (Q2IWU8)
- Rhodopseudomonas palustris (strain TIE-1): pdxJ (B3QJH1)
- Rhodospirillum rubrum (strain ATCC 11170 / ATH 1.1.1 / DSM 467 / LMG 4362 / NCIMB 8255 / S1): pdxJ (Q2RT91)
- Roseobacter denitrificans (strain ATCC 33942 / OCh 114) (Erythrobacter sp. (strain OCh 114)) (Roseobacter denitrificans): pdxJ (Q16AJ0)
- Ruegeria pomeroyi (strain ATCC 700808 / DSM 15171 / DSS-3) (Silicibacter pomeroyi): pdxJ (Q3V7J3)
- Salinibacter ruber (strain DSM 13855 / M31): pdxJ (Q2S0U5)
- Salmonella choleraesuis (strain SC-B67): pdxJ (Q57LD3)
- Salmonella paratyphi A (strain ATCC 9150 / SARB42): pdxJ (Q3V7K1)
- Salmonella typhi: pdxJ (Q8Z4K6)
- Salmonella typhimurium (strain LT2 / SGSC1412 / ATCC 700720): pdxJ (Q8ZN19)
- Shewanella oneidensis (strain ATCC 700550 / JCM 31522 / CIP 106686 / LMG 19005 / NCIMB 14063 / MR-1): pdxJ (Q8EH78)
- Shigella boydii serotype 4 (strain Sb227): pdxJ (Q31XS3)
- Shigella dysenteriae serotype 1 (strain Sd197): pdxJ (Q32CV7)
- Shigella sonnei (strain Ss046): pdxJ (Q3YYV2)
- Solidesulfovibrio magneticus (strain ATCC 700980 / DSM 13731 / RS-1) (Desulfovibrio magneticus): pdxJ (C4XGU0)
- Stutzerimonas stutzeri (strain A1501) (Pseudomonas stutzeri): pdxJ (A4VIX8)
- Sulfurihydrogenibium sp. (strain YO3AOP1): pdxJ (B2V6U1)
- Sulfurimonas denitrificans (strain ATCC 33889 / DSM 1251) (Thiomicrospira denitrificans (strain ATCC 33889 / DSM 1251)): pdxJ (Q30S57)
- Sulfurovum sp. (strain NBC37-1): pdxJ (A6QAX8)
- Synechococcus elongatus (strain ATCC 33912 / PCC 7942 / FACHB-805) (Anacystis nidulans R2): pdxJ (Q8KPR0)
- Synechococcus sp. (strain ATCC 27144 / PCC 6301 / SAUG 1402/1) (Anacystis nidulans): pdxJ (Q3V812)
- Synechococcus sp. (strain CC9311): pdxJ (Q0IB11)
- Synechococcus sp. (strain CC9605): pdxJ (Q3AJ26)
- Synechococcus sp. (strain CC9902): pdxJ (Q3AVH3)
- Synechococcus sp. (strain JA-2-3B'a(2-13)) (Cyanobacteria bacterium Yellowstone B-Prime): pdxJ (Q2JP46)
- Synechococcus sp. (strain JA-3-3Ab) (Cyanobacteria bacterium Yellowstone A-Prime): pdxJ (Q2JSG7)
- Synechococcus sp. (strain RCC307): pdxJ (A5GU97)
- Synechococcus sp. (strain WH7803): pdxJ (A5GLI2)
- Synechocystis sp. (strain ATCC 27184 / PCC 6803 / Kazusa): pdxJ (P72776)
- Syntrophobacter fumaroxidans (strain DSM 10017 / MPOB): pdxJ (A0LK96)
- Syntrophotalea carbinolica (strain DSM 2380 / NBRC 103641 / GraBd1) (Pelobacter carbinolicus): pdxJ (Q3A5V4)
- Thermodesulfovibrio yellowstonii (strain ATCC 51303 / DSM 11347 / YP87): pdxJ (B5YGR4)
- Thermosynechococcus vestitus (strain NIES-2133 / IAM M-273 / BP-1): pdxJ (Q8DKM1)
- Thioalkalivibrio sulfidiphilus (strain HL-EbGR7): pdxJ (B8GPL4)
- Thiobacillus denitrificans (strain ATCC 25259 / T1): pdxJ (Q3SH53)
- Trichlorobacter lovleyi (strain ATCC BAA-1151 / DSM 17278 / SZ) (Geobacter lovleyi): pdxJ (B3E693)
- Trichodesmium erythraeum (strain IMS101): pdxJ (Q10X41)
- Trichormus variabilis (strain ATCC 29413 / PCC 7937) (Anabaena variabilis): pdxJ (Q3M9L4)
- Vibrio cholerae serotype O1 (strain ATCC 39315 / El Tor Inaba N16961): pdxJ (Q9KPB5)
- Vibrio parahaemolyticus serotype O3:K6 (strain RIMD 2210633): pdxJ (Q87LP2)
- Vibrio vulnificus (strain CMCP6): pdxJ (Q8DC73)
- Vibrio vulnificus (strain YJ016): pdxJ (Q7MHP1)
- Wigglesworthia glossinidia brevipalpis: pdxJ (Q8D304)
- Wolbachia pipientis subsp. Culex pipiens (strain wPip): pdxJ (B3CLF3)
- Wolbachia pipientis wMel: pdxJ (Q3V8B3)
- Wolbachia sp. subsp. Drosophila simulans (strain wRi): pdxJ (C0R576)
- Wolinella succinogenes (strain ATCC 29543 / DSM 1740 / CCUG 13145 / JCM 31913 / LMG 7466 / NCTC 11488 / FDC 602W) (Vibrio succinogenes): pdxJ (Q7MAP8)
- Xanthobacter versatilis: pdxJ (A7IM59)
- Xanthomonas campestris pv. campestris (strain 8004): pdxJ (Q4V0R7)
- Xanthomonas campestris pv. campestris (strain ATCC 33913 / DSM 3586 / NCPPB 528 / LMG 568 / P 25): pdxJ (Q8PEG8)
- Xanthomonas campestris pv. campestris (strain B100): pdxJ (B0RLF1)
- Xanthomonas citri pv. citri (strain 306): pdxJ (Q8PRF1)
- Xanthomonas euvesicatoria pv. vesicatoria (strain 85-10) (Xanthomonas campestris pv. vesicatoria): pdxJ (Q3BZR9)
- Xanthomonas oryzae pv. oryzae (strain KACC10331 / KXO85): pdxJ (Q5H704)
- Xanthomonas oryzae pv. oryzae (strain MAFF 311018): pdxJ (Q2P9L0)
- Xanthomonas oryzae pv. oryzae (strain PXO99A): pdxJ (B2SUX4)
- Xylella fastidiosa (strain 9a5c): pdxJ (Q9PH84)
- Xylella fastidiosa (strain M12): pdxJ (B0U2A9)
- Xylella fastidiosa (strain M23): pdxJ (B2I669)
- Xylella fastidiosa (strain Temecula1 / ATCC 700964): pdxJ (Q87F88)
- Yersinia pestis: pdxJ (Q8ZCP4)
- Yersinia pseudotuberculosis serotype I (strain IP32953): pdxJ (Q3V7P0)
- Zymomonas mobilis subsp. mobilis (strain ATCC 31821 / ZM4 / CP4): pdxJ (Q5NLS8)
